LRCH3 (Homo sapiens): relations recorded in PhosphoSitePlus

LRCH3 has its phosphorylation controlled by CDK2 [PMID 18669648, 18847512, 19276368, 19651622, 20068231, 20363803 and 16 more].